A human disease entry

## Genes
SETBP1 (mutation) (SET binding protein 1)
NRAS (mutation) (NRAS proto-oncogene, GTPase)
KRAS (mutation) (KRAS proto-oncogene, GTPase)
JAK2 (mutation) (Janus kinase 2)
CSF3R (mutation) (colony stimulating factor 3 receptor)
ASXL1 (mutation) (ASXL transcriptional regulator 1)
ETNK1 (mutation) (ethanolamine kinase 1)
TET2 (mutation) (tet methylcytosine dioxygenase 2)
SRSF2 (mutation) (serine and arginine rich splicing factor 2)
EZH2 (mutation) (enhancer of zeste 2 polycomb repressive complex 2 subunit)
RUNX1 (mutation) (RUNX family transcription factor 1)
CBL (mutation) (Cbl proto-oncogene)
FLT3 (mutation) (fms related receptor tyrosine kinase 3)
CEBPA (mutation) (CCAAT enhancer binding protein alpha)
IDH2 (mutation) (isocitrate dehydrogenase (NADP(+)) 2)

This disease is Atypical chronic myeloid leukemia.
KEGG disease H02412
Category: Cancer

Atypical chronic myeloid leukemia (aCML) is a rare subtype of myelodysplastic/myeloproliferative neoplasm (MDS/MPN). It is characterized by leukocytosis, granulocytic dysplasia, and typically poor patient outcomes. aCML is dominated by mutations in SETBP1, granulocyte colony-stimulating factor 3 receptor (CSF3R), NRAS and KRAS. In addition to these mutations, other recurrent mutations in a variety of genes including NRAS, IDH2, and CBL have recently been described in aCML at lower frequencies.

## Parent group
Myelodysplastic/myeloproliferative neoplasms

## Classification
Human diseases in ICD-11 classification > 02 Neoplasms > Neoplasms of haematopoietic or lymphoid tissues > Myelodysplastic and myeloproliferative neoplasms > 2A41  Atypical chronic myeloid leukaemia, BCR-ABL1-negative

## Cross-references
ICD-11: 2A41 XH21X5 XH26U9
MeSH: D054438

## References
Schwartz LC and Mascarenhas J. Current and evolving understanding of atypical chronic myeloid leukemia. Blood Rev 33:74-81 (2019) doi:10.1016/j.blre.2018.07.004
Zoi K and Cross NC. Molecular pathogenesis of atypical CML, CMML and MDS/MPN-unclassifiable. Int J Hematol 101:229-42 (2015) doi:10.1007/s12185-014-1670-3
Muramatsu H et al. Chronic myelomonocytic leukemia and atypical chronic myeloid leukemia: novel pathogenetic lesions. Semin Oncol 39:67-73 (2012) doi:10.1053/j.seminoncol.2011.11.004
Deininger MWN et al. Turning the tide in myelodysplastic/myeloproliferative neoplasms. Nat Rev Cancer 17:425-440 (2017) doi:10.1038/nrc.2017.40
Gotlib J et al. The new genetics of chronic neutrophilic leukemia and atypical CML: implications for diagnosis and treatment. Blood 122:1707-11 (2013) doi:10.1182/blood-2013-05-500959
Smith BN et al. Challenges in Myelodysplastic/Myeloproliferative Neoplasms (MDS/MPN). Clin Lymphoma Myeloma Leuk 19:1-8 (2019) doi:10.1016/j.clml.2018.11.019
